Organism: Homo sapiens
Source: CORUM
Purification: x-ray crystallography
Reference: PMID 34414607

Subunits (2):
- DOT1L (DOT1 like histone lysine methyltransferase): Histone-lysine N-methyltransferase, H3 lysine-79 specific
- MLLT10 (MLLT10 histone lysine methyltransferase DOT1L cofactor): Protein AF-10

Complex: DOT1L-MLLT10 complex
Synonyms: DOT1L–AF10 complex
Functions: histone H3 methyltransferase activity
Disease: Leukemogenic transformation (PMID:34414607).
